Casp7 activates Smpd1 to repair Gasdermin pores in intestinal epithelial cells (Mouse)
GO-CAM causal activity model. Organism: Mus musculus.

Activities in causal order:
1. cysteine-type endopeptidase activity, enabled by Casp1 [direct assay: PMID 35705808]
   input: Casp7 [PMID 35705808]
   occurs in: cytosol (part of intestinal epithelial cell) [PMID 35705808]
   part of: protein maturation (part of defense response to bacterium) [PMID 35705808]
   directly positively regulates (+) step 2 (Gsdmd wide pore channel activity) [direct assay: PMID 35705808]

2. wide pore channel activity, enabled by Gsdmd [direct assay: PMID 35705808]
   input: Casp7 [PMID 35705808]
   occurs in: plasma membrane (part of intestinal epithelial cell) [PMID 35705808]
   part of: protein secretion [PMID 35705808]
   directly positively regulates (+) step 3 (Casp7 cysteine-type endopeptidase activity) [direct assay: PMID 35705808]

3. cysteine-type endopeptidase activity, enabled by Casp7 [direct assay: PMID 35705808]
   input: Smpd1 [PMID 35705808]
   occurs in: extracellular region (part of intestinal epithelial cell) [PMID 35705808]
   part of: protein maturation [PMID 35705808]
   directly positively regulates (+) step 4 (Smpd1 acid sphingomyelin phosphodiesterase activity) [direct assay: PMID 35705808]

4. acid sphingomyelin phosphodiesterase activity, enabled by Smpd1 [direct assay: PMID 35705808]
   occurs in: extracellular region (part of intestinal epithelial cell) [PMID 35705808]
   output: N-acylsphingosine [PMID 35705808]
   part of: ceramide biosynthetic process (part of plasma membrane repair) [PMID 35705808]

5. wide pore channel activity, enabled by Gsdmd [direct assay: PMID 35705808]
   occurs in: plasma membrane (part of intestinal epithelial cell) [PMID 35705808]
   part of: pyroptotic inflammatory response [PMID 35705808]
   small-molecule inhibitor (-): N-acylsphingosine

Gene products: Casp1, Casp7, Gsdmd, Smpd1